# LAMININ signalling
Organism: Mus musculus
Source: CellChatDB v2

Ligand -> receptor pairs (+ joins subunits):
1. Lama1 -> Itga1+Itgb1 (ecm-receptor; KEGG: mmu04512)
2. Lama2 -> Itga1+Itgb1 (ecm-receptor; KEGG: mmu04512)
3. Lama3 -> Itga1+Itgb1 (ecm-receptor; KEGG: mmu04512)
4. Lama4 -> Itga1+Itgb1 (ecm-receptor; KEGG: mmu04512)
5. Lama5 -> Itga1+Itgb1 (ecm-receptor; KEGG: mmu04512)
6. Lamb1 -> Itga1+Itgb1 (ecm-receptor; KEGG: mmu04512)
7. Lamb2 -> Itga1+Itgb1 (ecm-receptor; KEGG: mmu04512)
8. Lamb3 -> Itga1+Itgb1 (ecm-receptor; KEGG: mmu04512)
9. Lamc1 -> Itga1+Itgb1 (ecm-receptor; KEGG: mmu04512)
10. Lamc2 -> Itga1+Itgb1 (ecm-receptor; KEGG: mmu04512)
11. Lamc3 -> Itga1+Itgb1 (ecm-receptor; KEGG: mmu04512)
12. Lama1 -> Itga2+Itgb1 (ecm-receptor; KEGG: mmu04512)
13. Lama2 -> Itga2+Itgb1 (ecm-receptor; KEGG: mmu04512)
14. Lama3 -> Itga2+Itgb1 (ecm-receptor; KEGG: mmu04512)
15. Lama4 -> Itga2+Itgb1 (ecm-receptor; KEGG: mmu04512)
16. Lama5 -> Itga2+Itgb1 (ecm-receptor; KEGG: mmu04512)
17. Lamb1 -> Itga2+Itgb1 (ecm-receptor; KEGG: mmu04512)
18. Lamb2 -> Itga2+Itgb1 (ecm-receptor; KEGG: mmu04512)
19. Lamb3 -> Itga2+Itgb1 (ecm-receptor; KEGG: mmu04512)
20. Lamc1 -> Itga2+Itgb1 (ecm-receptor; KEGG: mmu04512)
21. Lamc2 -> Itga2+Itgb1 (ecm-receptor; KEGG: mmu04512)
22. Lamc3 -> Itga2+Itgb1 (ecm-receptor; KEGG: mmu04512)
23. Lama1 -> Itga3+Itgb1 (ecm-receptor; KEGG: mmu04512)
24. Lama2 -> Itga3+Itgb1 (ecm-receptor; KEGG: mmu04512)
25. Lama3 -> Itga3+Itgb1 (ecm-receptor; KEGG: mmu04512)
26. Lama4 -> Itga3+Itgb1 (ecm-receptor; KEGG: mmu04512)
27. Lama5 -> Itga3+Itgb1 (ecm-receptor; KEGG: mmu04512)
28. Lamb1 -> Itga3+Itgb1 (ecm-receptor; KEGG: mmu04512)
29. Lamb2 -> Itga3+Itgb1 (ecm-receptor; KEGG: mmu04512)
30. Lamb3 -> Itga3+Itgb1 (ecm-receptor; KEGG: mmu04512)
31. Lamc1 -> Itga3+Itgb1 (ecm-receptor; KEGG: mmu04512)
32. Lamc2 -> Itga3+Itgb1 (ecm-receptor; KEGG: mmu04512)
33. Lamc3 -> Itga3+Itgb1 (ecm-receptor; KEGG: mmu04512)
34. Lama1 -> Itga6+Itgb1 (ecm-receptor; KEGG: mmu04512)
35. Lama2 -> Itga6+Itgb1 (ecm-receptor; KEGG: mmu04512)
36. Lama3 -> Itga6+Itgb1 (ecm-receptor; KEGG: mmu04512)
37. Lama4 -> Itga6+Itgb1 (ecm-receptor; KEGG: mmu04512)
38. Lama5 -> Itga6+Itgb1 (ecm-receptor; KEGG: mmu04512)
39. Lamb1 -> Itga6+Itgb1 (ecm-receptor; KEGG: mmu04512)
40. Lamb2 -> Itga6+Itgb1 (ecm-receptor; KEGG: mmu04512)
41. Lamb3 -> Itga6+Itgb1 (ecm-receptor; KEGG: mmu04512)
42. Lamc1 -> Itga6+Itgb1 (ecm-receptor; KEGG: mmu04512)
43. Lamc2 -> Itga6+Itgb1 (ecm-receptor; KEGG: mmu04512)
44. Lamc3 -> Itga6+Itgb1 (ecm-receptor; KEGG: mmu04512)
45. Lama1 -> Itga7+Itgb1 (ecm-receptor; KEGG: mmu04512)
46. Lama2 -> Itga7+Itgb1 (ecm-receptor; KEGG: mmu04512)
47. Lama3 -> Itga7+Itgb1 (ecm-receptor; KEGG: mmu04512)
48. Lama4 -> Itga7+Itgb1 (ecm-receptor; KEGG: mmu04512)
49. Lama5 -> Itga7+Itgb1 (ecm-receptor; KEGG: mmu04512)
50. Lamb1 -> Itga7+Itgb1 (ecm-receptor; KEGG: mmu04512)
51. Lamb2 -> Itga7+Itgb1 (ecm-receptor; KEGG: mmu04512)
52. Lamb3 -> Itga7+Itgb1 (ecm-receptor; KEGG: mmu04512)
53. Lamc1 -> Itga7+Itgb1 (ecm-receptor; KEGG: mmu04512)
54. Lamc2 -> Itga7+Itgb1 (ecm-receptor; KEGG: mmu04512)
55. Lamc3 -> Itga7+Itgb1 (ecm-receptor; KEGG: mmu04512)
56. Lama1 -> Itga9+Itgb1 (ecm-receptor; KEGG: mmu04512)
57. Lama2 -> Itga9+Itgb1 (ecm-receptor; KEGG: mmu04512)
58. Lama3 -> Itga9+Itgb1 (ecm-receptor; KEGG: mmu04512)
59. Lama4 -> Itga9+Itgb1 (ecm-receptor; KEGG: mmu04512)
60. Lama5 -> Itga9+Itgb1 (ecm-receptor; KEGG: mmu04512)
61. Lamb1 -> Itga9+Itgb1 (ecm-receptor; KEGG: mmu04512)
62. Lamb2 -> Itga9+Itgb1 (ecm-receptor; KEGG: mmu04512)
63. Lamb3 -> Itga9+Itgb1 (ecm-receptor; KEGG: mmu04512)
64. Lamc1 -> Itga9+Itgb1 (ecm-receptor; KEGG: mmu04512)
65. Lamc2 -> Itga9+Itgb1 (ecm-receptor; KEGG: mmu04512)
66. Lamc3 -> Itga9+Itgb1 (ecm-receptor; KEGG: mmu04512)
67. Lama1 -> Itgav+Itgb8 (ecm-receptor; KEGG: mmu04512)
68. Lama2 -> Itgav+Itgb8 (ecm-receptor; KEGG: mmu04512)
69. Lama3 -> Itgav+Itgb8 (ecm-receptor; KEGG: mmu04512)
70. Lama4 -> Itgav+Itgb8 (ecm-receptor; KEGG: mmu04512)
71. Lama5 -> Itgav+Itgb8 (ecm-receptor; KEGG: mmu04512)
72. Lamb1 -> Itgav+Itgb8 (ecm-receptor; KEGG: mmu04512)
73. Lamb2 -> Itgav+Itgb8 (ecm-receptor; KEGG: mmu04512)
74. Lamb3 -> Itgav+Itgb8 (ecm-receptor; KEGG: mmu04512)
75. Lamc1 -> Itgav+Itgb8 (ecm-receptor; KEGG: mmu04512)
76. Lamc2 -> Itgav+Itgb8 (ecm-receptor; KEGG: mmu04512)
77. Lamc3 -> Itgav+Itgb8 (ecm-receptor; KEGG: mmu04512)
78. Lama1 -> Itga6+Itgb4 (ecm-receptor; KEGG: mmu04512)
79. Lama2 -> Itga6+Itgb4 (ecm-receptor; KEGG: mmu04512)
80. Lama3 -> Itga6+Itgb4 (ecm-receptor; KEGG: mmu04512)
81. Lama4 -> Itga6+Itgb4 (ecm-receptor; KEGG: mmu04512)
82. Lama5 -> Itga6+Itgb4 (ecm-receptor; KEGG: mmu04512)
83. Lamb1 -> Itga6+Itgb4 (ecm-receptor; KEGG: mmu04512)
84. Lamb2 -> Itga6+Itgb4 (ecm-receptor; KEGG: mmu04512)
85. Lamb3 -> Itga6+Itgb4 (ecm-receptor; KEGG: mmu04512)
86. Lamc1 -> Itga6+Itgb4 (ecm-receptor; KEGG: mmu04512)
87. Lamc2 -> Itga6+Itgb4 (ecm-receptor; KEGG: mmu04512)
88. Lamc3 -> Itga6+Itgb4 (ecm-receptor; KEGG: mmu04512)
89. Lama1 -> Cd44 (ecm-receptor; KEGG: mmu04512)
90. Lama2 -> Cd44 (ecm-receptor; KEGG: mmu04512)
91. Lama3 -> Cd44 (ecm-receptor; KEGG: mmu04512)
92. Lama4 -> Cd44 (ecm-receptor; KEGG: mmu04512)
93. Lama5 -> Cd44 (ecm-receptor; KEGG: mmu04512)
94. Lamb1 -> Cd44 (ecm-receptor; KEGG: mmu04512)
95. Lamb2 -> Cd44 (ecm-receptor; KEGG: mmu04512)
96. Lamb3 -> Cd44 (ecm-receptor; KEGG: mmu04512)
97. Lamc1 -> Cd44 (ecm-receptor; KEGG: mmu04512)
98. Lamc2 -> Cd44 (ecm-receptor; KEGG: mmu04512)
99. Lamc3 -> Cd44 (ecm-receptor; KEGG: mmu04512)
100. Lama1 -> Sv2a (ecm-receptor; KEGG: mmu04512)
101. Lama2 -> Sv2a (ecm-receptor; KEGG: mmu04512)
102. Lama3 -> Sv2a (ecm-receptor; KEGG: mmu04512)
103. Lama4 -> Sv2a (ecm-receptor; KEGG: mmu04512)
104. Lama5 -> Sv2a (ecm-receptor; KEGG: mmu04512)
105. Lamb1 -> Sv2a (ecm-receptor; KEGG: mmu04512)
106. Lamb2 -> Sv2a (ecm-receptor; KEGG: mmu04512)
107. Lamb3 -> Sv2a (ecm-receptor; KEGG: mmu04512)
108. Lamc1 -> Sv2a (ecm-receptor; KEGG: mmu04512)
109. Lamc2 -> Sv2a (ecm-receptor; KEGG: mmu04512)
110. Lamc3 -> Sv2a (ecm-receptor; KEGG: mmu04512)
111. Lama1 -> Sv2b (ecm-receptor; KEGG: mmu04512)
112. Lama2 -> Sv2b (ecm-receptor; KEGG: mmu04512)
113. Lama3 -> Sv2b (ecm-receptor; KEGG: mmu04512)
114. Lama4 -> Sv2b (ecm-receptor; KEGG: mmu04512)
115. Lama5 -> Sv2b (ecm-receptor; KEGG: mmu04512)
116. Lamb1 -> Sv2b (ecm-receptor; KEGG: mmu04512)
117. Lamb2 -> Sv2b (ecm-receptor; KEGG: mmu04512)
118. Lamb3 -> Sv2b (ecm-receptor; KEGG: mmu04512)
119. Lamc1 -> Sv2b (ecm-receptor; KEGG: mmu04512)
120. Lamc2 -> Sv2b (ecm-receptor; KEGG: mmu04512)
121. Lamc3 -> Sv2b (ecm-receptor; KEGG: mmu04512)
122. Lama1 -> Sv2c (ecm-receptor; KEGG: mmu04512)
123. Lama2 -> Sv2c (ecm-receptor; KEGG: mmu04512)
124. Lama3 -> Sv2c (ecm-receptor; KEGG: mmu04512)
125. Lama4 -> Sv2c (ecm-receptor; KEGG: mmu04512)
126. Lama5 -> Sv2c (ecm-receptor; KEGG: mmu04512)
127. Lamb1 -> Sv2c (ecm-receptor; KEGG: mmu04512)
128. Lamb2 -> Sv2c (ecm-receptor; KEGG: mmu04512)
129. Lamb3 -> Sv2c (ecm-receptor; KEGG: mmu04512)
130. Lamc1 -> Sv2c (ecm-receptor; KEGG: mmu04512)
131. Lamc2 -> Sv2c (ecm-receptor; KEGG: mmu04512)
132. Lamc3 -> Sv2c (ecm-receptor; KEGG: mmu04512)
133. Lama1 -> Dag1 (ecm-receptor; KEGG: mmu04512)
134. Lama2 -> Dag1 (ecm-receptor; KEGG: mmu04512)
135. Lama3 -> Dag1 (ecm-receptor; KEGG: mmu04512)
136. Lama4 -> Dag1 (ecm-receptor; KEGG: mmu04512)
137. Lama5 -> Dag1 (ecm-receptor; KEGG: mmu04512)
138. Lamb1 -> Dag1 (ecm-receptor; KEGG: mmu04512)
139. Lamb2 -> Dag1 (ecm-receptor; KEGG: mmu04512)
140. Lamb3 -> Dag1 (ecm-receptor; KEGG: mmu04512)
141. Lamc1 -> Dag1 (ecm-receptor; KEGG: mmu04512)
142. Lamc2 -> Dag1 (ecm-receptor; KEGG: mmu04512)
143. Lamc3 -> Dag1 (ecm-receptor; KEGG: mmu04512)

Ligand-side genes: Lama1 (Laminin subunit alpha-1); Lama2 (Laminin subunit alpha-2); Lama3 (Laminin subunit alpha-3); Lama4 (Laminin subunit alpha-4); Lama5 (Laminin subunit alpha-5); Lamb1 (Laminin subunit beta-1); Lamb2 (Laminin subunit beta-2); Lamb3 (Laminin subunit beta-3); Lamc1 (Laminin subunit gamma-1); Lamc2 (Laminin subunit gamma-2); Lamc3 (Laminin subunit gamma-3)
Receptor genes: Cd44 (CD44 antigen); Dag1 (Dystroglycan 1); Itga1 (Integrin alpha-1); Itga2 (Integrin alpha-2); Itga3 (Integrin alpha-3); Itga6 (Integrin alpha-6); Itga7 (Integrin alpha-7); Itga9 (Integrin alpha-9); Itgav (Integrin alpha-V); Itgb1 (Integrin beta-1); Itgb4 (Integrin beta-4); Itgb8 (Integrin beta-8); Sv2a (Synaptic vesicle glycoprotein 2A); Sv2b (Synaptic vesicle glycoprotein 2B); Sv2c (Synaptic vesicle glycoprotein 2C)